Organism: Homo sapiens
EC: 2.7.11.1
Location: Nucleus; Cytoplasm; Multi-pass membrane protein (Potential); cytoskeleton; Cytoplasmic vesicle membrane
General function: Involved in protein kinase activity
Specific function: Isoform 1, but not isoform 2, plays a role in apoptotic morphological changes, including cell contraction, membrane blebbing and apoptotic bodies formation. This function, which requires the activation of MAPK8/JNK and nuclear localization of C-terminally truncated isoform 1, may be linked to the mitochondrial CASP9-associated death pathway. Isoform 1, but not isoform 2, activates the JNK MAP kinase pathway through the specific activation of the upstream MKK3 and MKK6 kinases. Isoform 1 binds to microtubules and affects their organization and stability independently of its kinase activity. Prevents MAP3K7- mediated activation of IKKA, and thus NF-kappa-B activation, but not that of JNK. Phosphorylates itself, MBP, activated MAPK8 and tubulins. May play a role in the osmotic stress-MAPK8 pathway
Domains: Pkinase (PF00069)

Associated metabolites
Magnesium

Gene Ontology
Function: protein serine/threonine kinase activity; protein kinase activity; kinase activity; binding; catalytic activity; transferase activity; transferase activity, transferring phosphorus-containing groups; nucleoside binding; purine nucleoside binding; adenyl nucleotide binding; adenyl ribonucleotide binding; atp binding
Process: cellular metabolic process; phosphate metabolic process; metabolic process; protein amino acid phosphorylation; phosphorus metabolic process; phosphorylation

References
PMID 14702039, PMID 15489334, PMID 18691976, PMID 19369195, PMID 17974005, PMID 12975309, PMID 10048485, PMID 16893890, PMID 10660600, PMID 13679851, PMID 12639963, PMID 17158878

Protein: Serine/threonine-protein kinase TAO2 (gene TAOK2, UniProt Q9UL54, HMDBP08822, locus 16p11.2); also called Kinase from chicken homolog C, PSK-1, Prostate-derived STE20-like kinase 1, Thousand and one amino acid protein 2, hKFC-C